MNXR204149: reaction in the MetaNetX namespace

Reaction: (7Z,10Z,13Z,16Z)-docosatetraenoyl-CoA + (S)-carnitine = CoA + (4E,7E,10E,13E,16E)-docosapentaenoylcarnitine
Not balanced or not checked.
Compounds:
- (7Z,10Z,13Z,16Z)-docosatetraenoyl-CoA (MNXM1104760; chebi:73856), C43H66N7O17P3S, charge -4, SMILES CCCCC/C=C\C/C=C\C/C=C\C/C=C\CCCCCC(=O)SCCNC(=O)CCNC(=O)[C@H](O)C(C)(C)COP(=O)([O-])OP(=O)([O-])OC[C@H]1O[C@@H](N2C=NC3=C2N=CN=C3N)[C@H](O)[C@@H]1OP(=O)([O-])[O-]
- (S)-carnitine (MNXM1105736; chebi:11060), C7H15NO3, charge 0, SMILES C[N+](C)(C)C[C@@H](O)CC(=O)[O-]
- CoA (MNXM727276; chebi:57287), C21H32N7O16P3S, charge -4, SMILES CC(C)(COP(=O)([O-])OP(=O)([O-])OC[C@H]1O[C@@H](N2C=NC3=C2N=CN=C3N)[C@H](O)[C@@H]1OP(=O)([O-])[O-])[C@@H](O)C(=O)NCCC(=O)NCCS
- (4E,7E,10E,13E,16E)-docosapentaenoylcarnitine (MNXM8558; chebi:134423), C29H47NO4, charge 0, SMILES CCCCC/C=C/C/C=C/C/C=C/C/C=C/C/C=C/CCC(=O)OC(CC(=O)[O-])C[N+](C)(C)C

The same reaction in each source database:
- VMH ADRNCPT1: adrenyl coenzyme A + L-Carnitine => Coenzyme A + Adrenyl carnitine
- VMH ADRNCPT2: Coenzyme A + Adrenyl carnitine => adrenyl coenzyme A + L-Carnitine
- VMH HMR_2897: L-Carnitine + adrenyl coenzyme A => Coenzyme A + Adrenyl carnitine
